Lipopolysaccharide-binding protein (gene LBP, UniProt Q61805, HMDBP13837); also called LBP

Organism: Mus musculus
Specific function: Plays a role in the innate immune response. Binds to the lipid A moiety of bacterial lipopolysaccharides (LPS), a glycolipid present in the outer membrane of all Gram-negative bacteria (PubMed:9144073). Acts as an affinity enhancer for CD14, facilitating its association with LPS (By similarity). Promotes the release of cytokines in response to bacterial lipopolysaccharide (PubMed:24380872).
Domains: LBP_BPI_CETP (PF01273), LBP_BPI_CETP_C (PF02886)

Associated metabolites
Lipopolysaccharide

Pathways
Lipid and atherosclerosis (map05417); NF-kappa B signaling pathway (map04064); Toll-like receptor signaling pathway (map04620); Tuberculosis (map05152)

Gene Ontology
Biological process: lipopolysaccharide transport; positive regulation of interleukin-6 production; cellular response to lipoteichoic acid; positive regulation of interleukin-8 production; positive regulation of phagocytosis, engulfment; positive regulation of toll-like receptor 4 signaling pathway; macrophage activation involved in immune response; positive regulation of macrophage activation; detection of molecule of bacterial origin; leukocyte chemotaxis involved in inflammatory response; macromolecule localization; opsonization; positive regulation of neutrophil chemotaxis; positive regulation of respiratory burst involved in inflammatory response; regulation of membrane permeability; negative regulation of tumor necrosis factor production; innate immune response; response to lipopolysaccharide; cellular response to lipopolysaccharide; acute-phase response; defense response to Gram-negative bacterium; lipopolysaccharide-mediated signaling pathway; defense response to Gram-positive bacterium; positive regulation of cytolysis; positive regulation of tumor necrosis factor production; positive regulation of chemokine production
Cellular component: cell surface; membrane; extracellular space
Molecular function: lipopeptide binding; lipoteichoic acid binding; lipopolysaccharide binding; receptor binding

References
PMID 15489334, PMID 19468303, PMID 24380872, PMID 9144073, PMID 24120359